# IFNAR 1/2
Organism: Homo sapiens

Ligands in cell-cell communication lists:
- interferon, alpha 1 (INFA1): listed by Kirouac 2010
- interferon, beta 1, fibroblast (INFB1): listed by Kirouac 2010
- interferon, gamma (INFG): listed by Kirouac 2010
- interferon, omega 1 (INFW1): listed by Kirouac 2010